Biotransformation rule bt0080: Nitroaromatic -> Aminoaromatic (EAWAG-BBD)

Aerobic Likelihood: Neutral
EAWAG-BBD Reaction(s):
- 4-Amino-2,6-dinitrotoluene (Cc1c(cc(N)cc1[N+]([O-])=O)[N+]([O-])=O) + 3NAD(P)H + 3H+ => 2,4-Diamino-6-nitrotoluene (Cc1c(N)cc(N)cc1[N+]([O-])=O) + 3NAD(P)+ + 2H2O; catalysed by NAD(P)H nitroreductase (EC 1.7.1.-); reference: Martin JL, Comfort SD, Shea PJ, Kokjohn TA, Drijber RA. Can J Microbiol (1997) 43(5): 447-55.
- 4-Amino-2-nitrotoluene (Cc1ccc(N)cc1[N+]([O-])=O) + 3NAD(P)H + 3H+ => 2,4-Diaminotoluene (Cc1ccc(N)cc1N) + 3NAD(P)+ + 2H2O; catalysed by NAD(P)H nitroreductase (EC 1.7.1.-); reference: Noguera DR, Freedman DL. Appl Environ Microbiol (1996) 62(7): 2257-2263.
- 2-Amino-4,6-dinitrotoluene (Cc1c(N)cc(cc1[N+]([O-])=O)[N+]([O-])=O) + 3NAD(P)H + 3H+ => 2,6-Diamino-4-nitrotoluene (Cc1c(N)cc(cc1N)[N+]([O-])=O) + 3NAD(P)+ + 2H2O; catalysed by NAD(P)H nitroreductase (EC 1.7.1.-); reference: Alvarez MA, Kitts CL, Botsford JL, Unkefer PJ. Can J Microbiol (1995) 41(11): 984-91.
- 2-Amino-4,6-dinitrotoluene (Cc1c(N)cc(cc1[N+]([O-])=O)[N+]([O-])=O) + 3NAD(P)H + 3H+ => 2,4-Diamino-6-nitrotoluene (Cc1c(N)cc(N)cc1[N+]([O-])=O) + 3NAD(P)+ + 2H2O; catalysed by NAD(P)H nitroreductase (EC 1.7.1.-); reference: Alvarez MA, Kitts CL, Botsford JL, Unkefer PJ. Can J Microbiol (1995) 41(11): 984-91.
- 2-Amino-4-nitrotoluene (Cc1ccc(cc1N)[N+]([O-])=O) + 3NAD(P)H + 3H+ => 2,4-Diaminotoluene (Cc1ccc(N)cc1N) + 3NAD(P)+ + 2H2O; catalysed by NAD(P)H nitroreductase (EC 1.7.1.-); reference: Noguera DR, Freedman DL. Appl Environ Microbiol (1996) 62(7): 2257-2263.
- 2,4-Diamino-6-nitrotoluene (Cc1c(N)cc(N)cc1[N+]([O-])=O) + 6H+ + 6e- => 2,4,6-Triaminotoluene (Cc1c(N)cc(N)cc1N) + 2H2O; catalysed by no enzyme named; reference: Ederer MM, Lewis TA, Crawford RL. J Ind Microbiol Biotechnol (1997) 18(2-3): 82-8.
- 2,4-Dinitrotoluene (Cc1ccc(cc1[N+]([O-])=O)[N+]([O-])=O) + 3NAD(P)H + 3H+ => 4-Amino-2-nitrotoluene (Cc1ccc(N)cc1[N+]([O-])=O) + 3NAD(P)+ + 2H2O; catalysed by NAD(P)H nitroreductase (EC 1.7.1.-); reference: Noguera DR, Freedman DL. Appl Environ Microbiol (1996) 62(7): 2257-2263.
- 2,4-Dinitrotoluene (Cc1ccc(cc1[N+]([O-])=O)[N+]([O-])=O) + 3NAD(P)H + 3H+ => 2-Amino-4-nitrotoluene (Cc1ccc(cc1N)[N+]([O-])=O) + 3NAD(P)+ + 2H2O; catalysed by NAD(P)H nitroreductase (EC 1.7.1.-); reference: Noguera DR, Freedman DL. Appl Environ Microbiol (1996) 62(7): 2257-2263.
- Nitrofen ([O-][N+](=O)c1ccc(Oc2ccc(Cl)cc2Cl)cc1) + 3NAD(P)H + 3H+ => Aminonitrofen (Nc1ccc(Oc2ccc(Cl)cc2Cl)cc1) + 3NAD(P)+ + 2H2O; catalysed by nitrofen nitroreductase (EC 1.7.1.-); reference: Keum YS, Lee YJ, Kim JH. J Agric Food Chem (2008) 56(19): 9146-51.
- Parathion (CCOP(=S)(OCC)Oc1ccc(cc1)[N+]([O-])=O) + 3NAD(P)H + 3H+ => Aminoparathion (CCOP(=S)(OCC)Oc1ccc(N)cc1) + 3NAD(P)+ + 2H2O; catalysed by NAD(P)H nitroreductase (EC 1.7.1.-); reference: Munnecke DM, Hsieh DP. Appl Environ Microbiol (1976) 31(1): 63-9.
- 2,4,6-Trinitrotoluene (Cc1c(cc(cc1[N+]([O-])=O)[N+]([O-])=O)[N+]([O-])=O) + 3NAD(P)H + 3H+ => 4-Amino-2,6-dinitrotoluene (Cc1c(cc(N)cc1[N+]([O-])=O)[N+]([O-])=O) + 3NAD(P)+ + 2H2O; catalysed by NAD(P)H nitroreductase (EC 1.7.1.-); reference: Alvarez MA, Kitts CL, Botsford JL, Unkefer PJ. Can J Microbiol (1995) 41(11): 984-91.
- 2,4,6-Trinitrotoluene (Cc1c(cc(cc1[N+]([O-])=O)[N+]([O-])=O)[N+]([O-])=O) + 3NAD(P)H + 3H+ => 2-Amino-4,6-dinitrotoluene (Cc1c(N)cc(cc1[N+]([O-])=O)[N+]([O-])=O) + 3NAD(P)+ + 2H2O; catalysed by NAD(P)H nitroreductase (EC 1.7.1.-); reference: Martin JL, Comfort SD, Shea PJ, Kokjohn TA, Drijber RA. Can J Microbiol (1997) 43(5): 447-55.
Enzymes whose known reactions match this rule in silico (enviLink): nitrofen nitroreductase (EC 1.7.1.-).